Organism: Mus musculus

Ligands in cell-cell communication lists:
Adam10 (Disintegrin and metalloproteinase domain-containing protein 10): listed by CellTalkDB, LIANA mouse consensus; PMID 30013551

Receptor: Tspan5
Protein name: Tetraspanin-5